Novel targeted co-delivery nanosystem for enhanced ovarian cancer treatment via multidrug resistance reversion and mTOR-mediated signaling pathway
A novel targeted co-delivery nanosystem for enhanced ovarian cancer treatment via multidrug resistance reversion and mTOR-mediated signaling pathway. Xueqin Wang, et al. J Nanobiotechnology. 2021;19:444. PMC8697442, SF1

A Schematic illustration of the synthetic process for the HA-PTX/let-7a-GNR@MSN nano co-deliverysystem. B Serial targeted delivery and therapeutic mechanism of the HA-PTX/let-7a-GNR@MSN co-delivery nanosystem in the ovarian cancer SKOV3/SKOV3TR cell line and tumor tissues. HA, hyaluronic acid; PTX, paclitaxel; miR, microRNA; let-7a, lethal-7a; GNR, gold nanorod; MSN, mesoporous silica nanoparticle; ROS, reactive oxygen species

Candidate Homo sapiens genes, from OCR of the figure and alias matching: CD44, MTOR, BAX, STAT3, PGP
Candidate Mus musculus genes, from OCR of the figure and alias matching: Cd44, Mtor, Bax, Stat3, Pgp
